lipopolysaccharide biosynthetic gene cluster from Brucella melitensis (MIBiG BGC0000772)

Organism: Brucella melitensis (NCBI taxon 29459)
Biosynthetic class: saccharide
Locus: AF047478.1
Annotation: completeness unknown, quality questionable.

Compounds
- lipopolysaccharide: C205H366N3O117P5, 4897.1470 Da; SMILES CCCCCCCCCCCCCCCC1[C@H](OC([C@H]([C@@H]1OC(=O)CC(CCCCCCCCCCC)O)O)CO[C@H]2[C@H](C([C@@H](C(O2)CO[C@@]3(CC([C@H](C(O3)C(CO)O)O[C@H]4[C@@H](C([C@@H](C(O4)C(CO)O)OP(=O)(O)OP(=O)(O)OCCN)O[C@@H]5[C@@H](C([C@@H](C(O5)C(CO[C@@H]6[C@@H](C([C@](CO6)(C(CO)O)O)O)O)O)OP(=O)(O)O)O[C@@H]7C(C([C@@H](C(O7)CO[C@@H]8C(C([C@H](C(O8)CO)O)O)O)O)O[C@@H]9C(C([C@H](C(O9)CO)O)O)O[C@@H]1C(C([C@@H](C(O1)CO)O[C@@H]1C(C([C@H](C(O1)CO)O)OC1[C@@H](C(C([C@@H](O1)C)O[C@@H]1C(C([C@@H](C(O1)CO)O)O[C@@H]1C(C[C@H](C(O1)C)O)O)O[C@@H]1C(C([C@H](C(O1)CO)O)O)O)O)O)O)O)O[C@@H]1[C@H](C([C@@H](C(O1)CO)O)O)NC(=O)C)O)O)O)O[C@@]1(CC([C@H](C(O1)C(CO)O)O)O[C@@]1(CC([C@H](C(O1)C(CO)O)O)O)C(=O)O)C(=O)O)C(=O)O)OP(=O)(O)O)OC(=O)CC(CCCCCCCCCCC)OC(=O)CCCCCCCCCCCCC)NC(=O)CC(CCCCCCCCCCC)OC(=O)CCCCCCCCCCC)CP(=O)(O)O; bioactivity: adhesion, cell envelope; database ids pubchem:11970143

Genes, in cluster order
- wbkA (AAC98618.1; 376 aa, - strand): mannosyltransferase. predicted role: biosynthetic, additional; domains Glycos_transf_1
- AAC98623.1 (157 aa, - strand): P2 ISBm1. predicted role: other
- AAC98620.1 (142 aa, - strand): P1 ISBm1. predicted role: other
- gmd (AAC98612.1; 362 aa, + strand): GDP-mannose dehydratase. predicted role: biosynthetic, additional; domains RmlD_sub_bind
- perA (AAC98613.1; 367 aa, + strand): perosamine synthetase. predicted role: biosynthetic, additional; domains DegT_DnrJ_EryC1
- wzm (AAC98614.1; 260 aa, + strand): ABC transporter
- wzt (AAC98615.1; 252 aa, + strand): ABC transporter. predicted role: transport
- wbkB (AAC98616.1; 284 aa, + strand): WbkB
- wbkC (AAC98617.1; 259 aa, + strand): formyl transferase. predicted role: biosynthetic, additional
- AAC98621.1 (240 aa, - strand): P2 ISBm2. predicted role: other
- AAC98619.1 (74 aa, - strand): P1 ISBm2. predicted role: other
- AAC98622.1 (195 aa, - strand): P1 ISBm3

References: PMID 9784561